(R)-pantothenate biosynthesis in Hydrogenovibrio crunogenus (strain DSM 25203 / XCL-2) (Thiomicrospira crunogena)

Class: Cofactor biosynthesis

Sub-pathway: (R)-pantoate from 3-methyl-2-oxobutanoate
Step 1 of 2: 3-methyl-2-oxobutanoate hydroxymethyltransferase, gene panB (Tcr_1526), UniProt Q31FF5, EC 2.1.2.11
  (6R)-5,10-methylene-5,6,7,8-tetrahydrofolate + 3-methyl-2-oxobutanoate + H2O = 2-dehydropantoate + (6S)-5,6,7,8-tetrahydrofolate [RHEA:11824]
  Cofactors: Mg(2+)
  Location: Cytoplasm
  Function: Catalyzes the reversible reaction in which hydroxymethyl group from 5,10-methylenetetrahydrofolate is transferred onto alpha-ketoisovalerate to form ketopantoate.
  Evidence for the pathway: by sequence model

Sub-pathway: beta-alanine from L-aspartate
Step 1 of 1: Aspartate 1-decarboxylase, gene panD (Tcr_1522), UniProt Q31FF9, EC 4.1.1.11
  L-aspartate + H(+) = beta-alanine + CO2 [RHEA:19497]
  Cofactors: pyruvate
  Location: Cytoplasm
  Evidence for the pathway: by sequence model

Sub-pathway: (R)-pantothenate from (R)-pantoate and beta-alanine
Step 1 of 1: Pantothenate synthetase, gene panC (Tcr_1525), UniProt Q31FF6, EC 6.3.2.1
  (R)-pantoate + beta-alanine + ATP = (R)-pantothenate + AMP + diphosphate + H(+) [RHEA:10912]
  Location: Cytoplasm
  Function: Catalyzes the condensation of pantoate with beta-alanine in an ATP-dependent reaction via a pantoyl-adenylate intermediate.
  Evidence for the pathway: by sequence model
